Vcam1 (MGI:MGI:98926)
Organism: Mus musculus
Type: Gene Ontology causal activity model

Annotated activities:
- Vcam1 has integrin binding [sequence orthology: PMID 23620790]
- Vcam1 acts causally upstream of or within chorio-allantoic fusion [mutant phenotype: PMID 7530222]
- Vcam1 acts causally upstream of or within embryonic placenta morphogenesis [mutant phenotype: PMID 7530222]
- Vcam1 acts causally upstream of or within heart development (results in development of interventricular septum) [mutant phenotype: PMID 7539357]
- Vcam1 acts causally upstream of or within heart development (results in development of visceral pericardium) [mutant phenotype: PMID 7539357]
- Vcam1 acts causally upstream of or within leukocyte cell-cell adhesion [mutant phenotype: PMID 8562500]
- Vcam1 acts causally upstream of or within heart development (results in development of left ventricle cardiac muscle) [mutant phenotype: PMID 7539357]
- Vcam1 acts causally upstream of or within heart development (results in development of right ventricle cardiac muscle) [mutant phenotype: PMID 7539357]
- Vcam1 acts causally upstream of or within cellular response to glucose stimulus [direct assay: PMID 17670746]
- Vcam1 acts causally upstream of or within heterophilic cell-cell adhesion [mutant phenotype: PMID 8145052]
- Vcam1 acts causally upstream of or within cell adhesion [direct assay: PMID 12021259]
Other statements:
- Vcam1 (located in apical plasma membrane (part of mesothelial cell; part of allantois)) [direct assay: PMID 30236446]
- Vcam1 (located in cell periphery) [direct assay: PMID 21464233]